Myrtenol (cpd08735) in ModelSEED biochemistry

formula C10H16O, charge 0, mass 152.0; SMILES CC1(C)C2CC=C(CO)C1C2; InChIKey RXBQNMWIQKOSCS-UHFFFAOYSA-N

Synonyms: 2-Pinen-10-ol

KEGG C11938

Formed in:
- alpha-Pinene + AH2 <=> H2O + Myrtenol + A (rxn07105, EC 1.14.-.-)
- (+)-alpha-Pinene + AH2 <=> H2O + Myrtenol + A (rxn15608, EC 1.14.-.-)
- O2 + AH2 + alpha-Pinene <=> H2O + Myrtenol + A (rxn39711)
Consumed in:
- O2 + Myrtenol + A <=> 2 H2O + Myrtenal + AH2 (rxn07106, EC 1.1.-.-)